Pathway: betaine biosynthesis via choline pathway
Organism: Rhizobium meliloti (strain 1021) (Ensifer meliloti) (Sinorhizobium meliloti)

Class: Amine and polyamine biosynthesis

Regulator: HTH-type transcriptional regulator BetI, gene betI (R00950), UniProt O69786
  Function: Repressor involved in the biosynthesis of the osmoprotectant glycine betaine. It represses transcription of the choline transporter BetT and the genes of BetAB involved in the synthesis of glycine betaine (By similarity).

Sub-pathway: betaine aldehyde from choline (cytochrome c reductase route)
Step 1 of 1: Oxygen-dependent choline dehydrogenase, gene betA (R00947), UniProt P54223, EC 1.1.99.1, 1.2.1.8
  choline + A = betaine aldehyde + AH2 [RHEA:17433]
  betaine aldehyde + NAD(+) + H2O = glycine betaine + NADH + 2 H(+) [RHEA:15305]
  Cofactors: FAD
  Location: Cell membrane; Peripheral membrane protein
  Function: Involved in the biosynthesis of the osmoprotectant glycine betaine. Catalyzes the oxidation of choline to betaine aldehyde and betaine aldehyde to glycine betaine at the same rate.
  Evidence for the pathway: by sequence model

Sub-pathway: betaine from betaine aldehyde
Step 1 of 1: Betaine aldehyde dehydrogenase 1, gene betB1 (R00948), UniProt P54222, EC 1.2.1.8
  betaine aldehyde + NAD(+) + H2O => glycine betaine + NADH + 2 H(+) [RHEA:15305]
  Cofactors: K(+)
  Evidence for the pathway: by sequence model
Step 1 of 1: Betaine aldehyde dehydrogenase 2, gene betB2 (RA0952), UniProt Q92YD2, EC 1.2.1.8
  betaine aldehyde + NAD(+) + H2O => glycine betaine + NADH + 2 H(+) [RHEA:15305]
  Cofactors: K(+)
  Function: Involved in the biosynthesis of the osmoprotectant glycine betaine. Catalyzes the irreversible oxidation of betaine aldehyde to the corresponding acid.
  Evidence for the pathway: by sequence model
